# compound 8 [Avgoustou et al., 2020]
Type: synthetic organic

Targets:
1. AM2 receptor [CALCRL|RAMP3] (antagonist; pIC50 9.2; human)
2. CGRP receptor [CALCRL|RAMP1] (antagonist; pIC50 9.1; human)